Camk1g: innate immunity interactions
Curated in InnateDB. Organism: Mus musculus.

Complex of 291 interactors (physical association; G3bp1 rna, Mug1 rna, Sepsecs rna, Kif24 rna, Rtn3 rna, Tmem210 rna, Bpifb5 rna, Bcas1 rna, Mamld1 rna, 4933411K16Rik rna, Mfge8 rna, Tead3 rna, Cope rna, P4htm rna, Dnttip1 rna, Rab11fip2 rna, Dnajc10 rna, Src rna, Fbxo28 rna, Fstl4 rna, Mrpl15 rna, Zc3h10 rna, Mob3b rna, Mt4 rna, Bdkrb1 rna, Hmox1 rna, 6030452D12Rik rna, Ubr3 rna, Ikbke rna, Ctnna1 rna, Dcaf7 rna, Kndc1 rna, Camk1g rna, Dcaf5 rna, Hira rna, Ranbp2 rna, Kpnb1 rna, Mink1 rna, BC025446 rna, 1700019G17Rik rna, Ddx17 rna, Taar9 rna, Pgf rna, Mapk8ip2 rna, Rps2 rna, Slc25a4 rna, Chid1 rna, Slc25a1 rna, Pycrl rna, Tmprss3 rna, Gm6460 rna, Draxin rna, Tnxb rna, Fus rna, Rangap1 rna, Stk17b rna, Gtpbp6 rna, Fgfr4 rna, Miox rna, 2310061C15Rik rna, Tnrc6c rna, Nlrc5 rna, Epn1 rna, Dlst rna, Neu1 rna, Asb13 rna, Rere rna, Luc7l2 rna, Srsf1 rna, Ccnc rna, Ebf4 rna, Chd4 rna, Mknk2 rna, Hadh rna, Scarf2 rna, 2310036O22Rik rna, Acsf2 rna, Cxcr4 rna, Ddi2 rna, Mtch2 rna, Zfp692 rna, Ifngr2 rna, March6 rna, Rundc3a rna, Snhg3 rna, Kpna2 rna, Sox15 rna, BC005537 rna, Hdac10 rna, Pcsk7 rna, Npm3 rna, Pfkl rna, Gabarap rna, Serpina10 rna, Ddx51 rna, Sdk2 rna, Csnk1g2 rna, Pi4ka rna, Rnf115 rna, Sumo3 rna, Gnpat rna, Masp2 rna, Tbrg4 rna, Vamp2 rna, Sdf2l1 rna, Alg9 rna, Cth rna, Parvg rna, Tssk5 rna, Sh3rf1 rna, Zranb2 rna, Sec24c rna, Recql5 rna, Psmd6 rna, Parl rna, Rsl24d1 rna, Rnf5 rna, Mdn1 rna, Rab4b rna, Rexo1 rna, Thumpd3 rna, Atp13a2 rna, Pou2af1 rna, Timm23 rna, Chd3 rna, Tmbim6 rna, Ifrd2 rna, Srsf5 rna, Gnas rna, Smg5 rna, Hnrnpab rna, Mal rna, Pex19 rna, Srpr rna, Rnf4 rna, Olfr1163 rna, Traf2 rna, Bap1 rna, Aspa rna, Shisa5 rna, Acaca rna, Ddx50 rna, Olfr684 rna, Rbx1 rna, Coq6 rna, Dtnb rna, Eif4g1 rna, Morc2a rna, Opn5 rna, Anapc2 rna, Lrrc33 rna, Rabggtb rna, Pdia6 rna, Tcf3 rna, Glt8d1 rna, Wdr61 rna, Inhbb rna, Adnp2 rna, Ilf3 rna, Ubp1 rna, Ranbp3 rna, R3hdm1 rna, Mcm7 rna, Xrn2 rna, Hiat1 rna, Mcm4 rna, Pa2g4 rna, P2rx4 rna, Dand5 rna, Slc29a1 rna, Elovl1 rna, Ccna2 rna, Rbm38 rna, Dtymk rna, Appbp2 rna, ORF61 rna, Mef2d rna, Mkrn1 rna, Tkt rna, Ddx49 rna, Dgkz rna, Amy1 rna, Nat10 rna, Ankzf1 rna, Cabin1 rna, Ptp4a2 rna, Lactb2 rna, Pml rna, Imp3 rna, Polr2d rna, Bst2 rna, Emd rna, 2010204K13Rik rna, D4Wsu53e rna, Lrrc71 rna, Rcl1 rna, Arhgap23 rna, Ahcy rna, Bhlhe40 rna, Cyb5r1 rna, Bag3 rna, Ivns1abp rna, Lphn1 rna, Ak2 rna, Spcs3 rna, Tug1 rna, Nedd8 rna, B4galt1 rna, Pitpnm2 rna, 2410001C21Rik rna, Actc1 rna, Rasal1 rna, Rnf123 rna, TDPOZ1 rna, 1300001I01Rik rna, Xrcc6bp1 rna, Rer1 rna, Cyb5b rna, Pcnp rna, Stmn1 rna, Nup62 rna, Gna11 rna, Ncapd2 rna, Dpp7 rna, Vipas39 rna, Arfgap1 rna, Cd72 rna, Mll2 rna, Klhdc2 rna, Mll3 rna, Rmnd1 rna, 2810008D09Rik rna, Wdr77 rna, Slc35c2 rna, Tlk2 rna, Pdcd6 rna, Irf3 rna, Rgl2 rna, Rrnad1 rna, Clk1 rna, BC005624 rna, Zcchc17 rna, Fermt3 rna, Dync1li1 rna, Ing4 rna, Ace rna, Mettl22 rna, Tef rna, Dnaja3 rna, Pafah1b3 rna, Pdcd11 rna, Atp2a1 rna, Sall1 rna, Ctsa rna, Atg4d rna, Rbm6 rna, Slc25a12 rna, Psmb7 rna, Dctn2 rna, Ino80 rna, Chtop rna, Fbxl3 rna, Bmi1 rna, Csnk1d rna, Arl1 rna, Clcn4-2 rna, Tuba3a rna, Oxct1 rna, Trim25 rna, Tbc1d23 rna, Pnp rna, Mbtd1 rna, Trim11 rna, Akt3 rna, Kif1c rna, Prpsap1 rna, Smap2 rna, Larp1 rna, Olfr456 rna, Supt4h1 rna, Spata2 rna, Uhrf1bp1l rna, Sae1 rna). rna immunoprecipitation, B cell, spleen, PMID 23553835